Isopentenyl diphosphate biosynthesis via DXP pathway in Mycolicibacterium paratuberculosis (strain ATCC BAA-968 / K-10) (Mycobacterium paratuberculosis)

Class: Isoprenoid biosynthesis

Sub-pathway: isopentenyl diphosphate from 1-deoxy-D-xylulose 5-phosphate
Step 1 of 6: 1-deoxy-D-xylulose 5-phosphate reductoisomerase, gene dxr (MAP_2940c), UniProt Q73VS1, EC 1.1.1.267
  1-deoxy-D-xylulose 5-phosphate + NADPH + H(+) => 2-C-methyl-D-erythritol 4-phosphate + NADP(+) [RHEA:13717]
  Cofactors: Mg(2+), Mn(2+)
  Evidence for the pathway: by sequence model
Step 2 of 6: 2-C-methyl-D-erythritol 4-phosphate cytidylyltransferase, gene ispD (MAP_0476), UniProt Q743W5, EC 2.7.7.60
  2-C-methyl-D-erythritol 4-phosphate + CTP + H(+) = 4-CDP-2-C-methyl-D-erythritol + diphosphate [RHEA:13429]
  Evidence for the pathway: by sequence model
Step 3 of 6: 4-diphosphocytidyl-2-C-methyl-D-erythritol kinase, gene ispE (MAP_0976), UniProt Q741W1, EC 2.7.1.148
  4-CDP-2-C-methyl-D-erythritol + ATP = 4-CDP-2-C-methyl-D-erythritol 2-phosphate + ADP + H(+) [RHEA:18437]
  Function: Catalyzes the phosphorylation of the position 2 hydroxy group of 4-diphosphocytidyl-2C-methyl-D-erythritol.
  Evidence for the pathway: by sequence model
Step 4 of 6: 2-C-methyl-D-erythritol 2,4-cyclodiphosphate synthase, gene ispF (MAP_0477), UniProt Q743W4, EC 4.6.1.12
  4-CDP-2-C-methyl-D-erythritol 2-phosphate = 2-C-methyl-D-erythritol 2,4-cyclic diphosphate + CMP [RHEA:23864]
  Cofactors: a divalent metal cation
  Evidence for the pathway: by sequence model
Step 5 of 6: 4-hydroxy-3-methylbut-2-en-1-yl diphosphate synthase (flavodoxin), gene ispG (MAP_2938c), UniProt Q73VS3, EC 1.17.7.3
  (2E)-4-hydroxy-3-methylbut-2-enyl diphosphate + oxidized [flavodoxin] + H2O + 2 H(+) = 2-C-methyl-D-erythritol 2,4-cyclic diphosphate + reduced [flavodoxin] [RHEA:43604]
  Cofactors: [4Fe-4S] cluster
  Evidence for the pathway: by sequence model
Step 6 of 6: 4-hydroxy-3-methylbut-2-enyl diphosphate reductase, gene ispH (MAP_2684c), UniProt Q73WH6, EC 1.17.7.4
  isopentenyl diphosphate + 2 oxidized [2Fe-2S]-[ferredoxin] + H2O = (2E)-4-hydroxy-3-methylbut-2-enyl diphosphate + 2 reduced [2Fe-2S]-[ferredoxin] + 2 H(+) [RHEA:24488]
  dimethylallyl diphosphate + 2 oxidized [2Fe-2S]-[ferredoxin] + H2O = (2E)-4-hydroxy-3-methylbut-2-enyl diphosphate + 2 reduced [2Fe-2S]-[ferredoxin] + 2 H(+) [RHEA:24825]
  Cofactors: [4Fe-4S] cluster
  Function: Catalyzes the conversion of 1-hydroxy-2-methyl-2-(E)-butenyl 4-diphosphate (HMBPP) into a mixture of isopentenyl diphosphate (IPP) and dimethylallyl diphosphate (DMAPP). Acts in the terminal step of the DOXP/MEP pathway for isoprenoid precursor biosynthesis.
  Evidence for the pathway: by sequence model
